Organism: Dolomiaea costus (Costus) (Saussurea costus)

Member: Germacrene A hydroxylase, gene GAO, UniProt D5JBW9, EC 1.14.14.95
  (+)-(R)-germacrene A + 3 reduced [NADPH--hemoprotein reductase] + 3 O2 => germacra-1(10),4,11(13)-trien-12-oate + 3 oxidized [NADPH--hemoprotein reductase] + 4 H2O + 4 H(+) [RHEA:30303] PMID:20351109
  Cofactors: heme
  Location: Endoplasmic reticulum membrane; Single-pass type II membrane protein
  Function: Involved in the biosynthesis of germacrene-derived sesquiterpene lactones (PubMed:20351109). Catalyzes three consecutive oxidations of germacrene A to produce germacrene A acid (PubMed:20351109). Could also catalyze the three-step oxidation of non-natural substrate amorphadiene to artemisinic acid (PubMed:20351109).
  Evidence for the pathway: curator inference (PMID:30468448)

Pathway: terpenoid biosynthesis (secondary metabolite biosynthesis) in Dolomiaea costus (Costus) (Saussurea costus).
